phenylphenalenone biosynthesis

Organisms with evidence: Wachendorfia thyrsiflora, Curcuma longa
Source: MetaCyc

Reactions in order:
1. H+ + cinnamoyl-CoA + 4-coumaroyl-diketide => (1E,6E)-1-(4-hydroxyphenyl)-7-phenylhepta-1,6-diene-3,5-dione + coenzyme A + CO2 (RXN-11255)
   no enzyme is linked to this step in the database
2. (1E,6E)-1-(4-hydroxyphenyl)-7-phenylhepta-1,6-diene-3,5-dione + 2 reduced unknown electron carrier => (4E,6E)-1-(4-hydroxyphenyl)-7-phenylhepta-4,6-dien-3-one + H2O + 2 oxidized unknown electron carrier (RXN-11253)
   no enzyme is linked to this step in the database
3. (4E,6E)-1-(4-hydroxyphenyl)-7-phenylhepta-4,6-dien-3-one => 1-phenyl-7-(3,4-dihydroxyphenyl)-hepta-1,3-dien-5-one (RXN-11251)
   no enzyme is linked to this step in the database
4. 1-phenyl-7-(3,4-dihydroxyphenyl)-hepta-1,3-dien-5-one => lachnanthocarpone (RXN-11247)
   no enzyme is linked to this step in the database
5. lachnanthocarpone => anigorufone (RXN-11248)
   no enzyme is linked to this step in the database
6. anigorufone => methoxyanigorufone (RXN-11256)
   no enzyme is linked to this step in the database
7. H+ + (E)-4-coumaroyl-CoA + malonyl-CoA => 4-coumaroylacetyl-CoA + coenzyme A + CO2 (EC 2.3.1.218; RXN-11220)
   enzyme: p-coumaroyl-diketide-CoA synthase [Wachendorfia thyrsiflora], encoded by PKS1 (Q3ZMG6)
   enzyme: p-coumaroyl-diketide-CoA synthase [Curcuma longa], encoded by DCS (C0SVZ5)
8. 4-coumaroylacetyl-CoA + H2O => 4-coumaroyl-diketide + coenzyme A + H+ (RXN-11254)
   enzyme: curcumin synthase [Curcuma longa], encoded by CURS3 (C6L7V9), CURS1 (C0SVZ6), CURS2 (C6L7V8)

Genes (5): PKS1, DCS, CURS3, CURS1, CURS2

Identifier: PWY-6438
Synonyms: anigorufone and methoxyanigorufone biosynthesis
Pathway class: Polyketide Biosynthesis
Expected taxonomic range: Musaceae; Pontederiaceae; Haemodoraceae
Expected taxonomic range: Musaceae; Pontederiaceae; Haemodoraceae
